Organism: Campylobacter jejuni subsp. jejuni serotype O:2 (strain ATCC 700819 / NCTC 11168)

Member: D-alanine--D-alanine ligase, gene ddl (Cj0798c), UniProt Q9PPC2, EC 6.3.2.4
  2 D-alanine + ATP = D-alanyl-D-alanine + ADP + phosphate + H(+) [RHEA:11224]
  Cofactors: Mg(2+), Mn(2+)
  Location: Cytoplasm
  Evidence for the pathway: by sequence model
Member: Phospho-N-acetylmuramoyl-pentapeptide-transferase, gene mraY (Cj0433c), UniProt Q9PI72, EC 2.7.8.13
  UDP-N-acetyl-alpha-D-muramoyl-L-alanyl-gamma-D-glutamyl-meso-2,6-diaminopimeloyl-D-alanyl-D-alanine + di-trans,octa-cis-undecaprenyl phosphate = di-trans,octa-cis-undecaprenyl diphospho-N-acetyl-alpha-D-muramoyl-L-alanyl-D-glutamyl-meso-2,6-diaminopimeloyl-D-alanyl-D-alanine + UMP [RHEA:28386]
  Cofactors: Mg(2+)
  Location: Cell inner membrane; Multi-pass membrane protein
  Function: Catalyzes the initial step of the lipid cycle reactions in the biosynthesis of the cell wall peptidoglycan: transfers peptidoglycan precursor phospho-MurNAc-pentapeptide from UDP-MurNAc-pentapeptide onto the lipid carrier undecaprenyl phosphate, yielding undecaprenyl-pyrophosphoryl-MurNAc-pentapeptide, known as lipid I.
  Evidence for the pathway: by sequence model
Member: UDP-N-acetylglucosamine 1-carboxyvinyltransferase, gene murA (Cj0858c), UniProt Q9PP65, EC 2.5.1.7
  phosphoenolpyruvate + UDP-N-acetyl-alpha-D-glucosamine = UDP-N-acetyl-3-O-(1-carboxyvinyl)-alpha-D-glucosamine + phosphate [RHEA:18681]
  Location: Cytoplasm
  Evidence for the pathway: by sequence model
Member: UDP-N-acetylenolpyruvoylglucosamine reductase, gene murB (Cj1676), UniProt Q9PM01, EC 1.3.1.98
  UDP-N-acetyl-alpha-D-muramate + NADP(+) = UDP-N-acetyl-3-O-(1-carboxyvinyl)-alpha-D-glucosamine + NADPH + H(+) [RHEA:12248]
  Cofactors: FAD
  Location: Cytoplasm
  Evidence for the pathway: by sequence model
Member: UDP-N-acetylmuramate--L-alanine ligase, gene murC (Cj1054c), UniProt Q9PNN7, EC 6.3.2.8
  UDP-N-acetyl-alpha-D-muramate + L-alanine + ATP = UDP-N-acetyl-alpha-D-muramoyl-L-alanine + ADP + phosphate + H(+) [RHEA:23372]
  Location: Cytoplasm
  Function: Cell wall formation.
  Evidence for the pathway: by sequence model
Member: UDP-N-acetylmuramoylalanine--D-glutamate ligase, gene murD (Cj0432c), UniProt Q9PI73, EC 6.3.2.9
  UDP-N-acetyl-alpha-D-muramoyl-L-alanine + D-glutamate + ATP = UDP-N-acetyl-alpha-D-muramoyl-L-alanyl-D-glutamate + ADP + phosphate + H(+) [RHEA:16429]
  Location: Cytoplasm
  Function: Cell wall formation. Catalyzes the addition of glutamate to the nucleotide precursor UDP-N-acetylmuramoyl-L-alanine (UMA).
  Evidence for the pathway: by sequence model
Member: UDP-N-acetylmuramoyl-L-alanyl-D-glutamate--2,6-diaminopimelate ligase, gene murE (Cj1641), UniProt O69290, EC 6.3.2.13
  UDP-N-acetyl-alpha-D-muramoyl-L-alanyl-D-glutamate + meso-2,6-diaminopimelate + ATP = UDP-N-acetyl-alpha-D-muramoyl-L-alanyl-gamma-D-glutamyl-meso-2,6-diaminopimelate + ADP + phosphate + H(+) [RHEA:23676]
  Cofactors: Mg(2+)
  Location: Cytoplasm
  Function: Catalyzes the addition of meso-diaminopimelic acid to the nucleotide precursor UDP-N-acetylmuramoyl-L-alanyl-D-glutamate (UMAG) in the biosynthesis of bacterial cell-wall peptidoglycan.
  Evidence for the pathway: by sequence model
Member: UDP-N-acetylglucosamine--N-acetylmuramyl-(pentapeptide) pyrophosphoryl-undecaprenol N-acetylglucosamine transferase, gene murG (Cj1039), UniProt Q9PNQ2, EC 2.4.1.227
  di-trans,octa-cis-undecaprenyl diphospho-N-acetyl-alpha-D-muramoyl-L-alanyl-D-glutamyl-meso-2,6-diaminopimeloyl-D-alanyl-D-alanine + UDP-N-acetyl-alpha-D-glucosamine = di-trans,octa-cis-undecaprenyl diphospho-[N-acetyl-alpha-D-glucosaminyl-(1->4)]-N-acetyl-alpha-D-muramoyl-L-alanyl-D-glutamyl-meso-2,6-diaminopimeloyl-D-alanyl-D-alanine + UDP + H(+) [RHEA:31227]
  Location: Cell inner membrane; Peripheral membrane protein; Cytoplasmic side
  Evidence for the pathway: by sequence model
Member: Glutamate racemase, gene murI (Cj1652c), UniProt Q9PM24, EC 5.1.1.3
  L-glutamate = D-glutamate [RHEA:12813]
  Function: Provides the (R)-glutamate required for cell wall biosynthesis.
  Evidence for the pathway: by sequence model
Member: Peptidoglycan editing factor PgeF, gene pgeF (Cj1217c), UniProt Q9PN78, EC 3.5.-.-
  Cofactors: Cu(2+), Zn(2+)
  Location: Cytoplasm
  Function: Proofreading amidase that contributes to the maintenance of cell wall composition and integrity (By similarity). It prevents the mis-incorporation of both L-serine and glycine containing precursors into the peptidoglycan (PG) sacculi (By similarity). Acts by hydrolyzing UDP-N-acetylmuramoyl-L-serine (UDP-MurNAc-L-Ser) to release L-serine and UDP-N-acetylmuramoyl-glycine (UDP-MurNAc-Gly) to release glycine, thereby preventing the mis-incorporation of these amino acids into the PG and ensuring that only the correct PG precursor, UDP-MurNAc-L-Ala, is incorporated (By similarity).
  Evidence for the pathway: by similarity

Pathway: peptidoglycan biosynthesis (cell wall biogenesis) in Campylobacter jejuni subsp. jejuni serotype O:2 (strain ATCC 700819 / NCTC 11168).
